Organism: Pseudomonas aeruginosa PAO1
Location: Cytoplasmic

## Gene Ontology
Component: nucleoid

Protein: conserved hypothetical protein (PA3849); also called yejK